MNXR181393: alcohol dehydrogenase [NAD(P)+]

Reaction: (2E)-geranial (MNXM1368412) + H(+) (MNXM1) + NADPH (MNXM738702) = NADP(+) (MNXM5) + (S)-alpha-terpineol (MNXM734480)
Mass and charge balanced.
EC numbers: 1.1.1.71 (alcohol dehydrogenase [NAD(P)(+)])

The same reaction in each source database:
- ModelSEED rxn36059 (alcohol dehydrogenase [NAD(P)+]; ALCOHOL-DEHYDROGENASE-NADP+-RXN.c.metaexp.CPD-4887_GERANIAL_NADP_NADPH; alcohol dehydrogenase [NAD(P)]; alcohol:NAD(P)+ oxidoreductase; aldehyde reductase (NADPH/NADH); retinal reductase): NADP + (L)-alpha-Terpineol = NADPH + H+ + Geranial
